A KEGG ortholog group

## Functional classification
* KEGG Orthology (KO) > Brite Hierarchies > Protein families: genetic information processing > Membrane trafficking
* Membrane trafficking > Autophagy > Other autophagy associated proteins > Others

Name of this ortholog: fasciculation and elongation protein zeta-2
KEGG ortholog K25668
Symbol: FEZ2

## Genes in model organisms
* Homo sapiens (human): FEZ2
* Mus musculus (house mouse): Fez2
* Drosophila melanogaster (fruit fly): Unc-76
* Caenorhabditis elegans (nematode): unc-76
* Rattus norvegicus (rat): Fez2
* Danio rerio (zebrafish): fez2b

## References
* Fujita T et al. Identification of a tissue-non-specific homologue of axonal fasciculation and elongation protein zeta-1. Biochem Biophys Res Commun 313:738-44 (2004) PMID:14697253
